Activation of the non-canonical inflammasome mediated by CASP4 upon lipopolysaccharide-binding can lead to blood-brain barrier breakdown (Human)
Organism: Homo sapiens
Type: Gene Ontology causal activity model
Gene products: CASP4, GSDMD

Activities:
1. lipid binding, enabled by CASP4 [direct assay: PMID 25119034]
   input: lipid A(4-) [PMID 25119034]
   occurs in: cytosol (part of endothelial blood brain barrier) [PMID 23661706]
   part of: defense response to bacterium (part of non-canonical inflammasome complex assembly) [PMID 25119034]
   directly positively regulates (+) step 2 (CASP4 cysteine-type endopeptidase activity) [direct assay: PMID 25119034]

2. cysteine-type endopeptidase activity, enabled by CASP4 [direct assay: PMID 34671164]
   input: CASP4 [PMID 34671164]
   occurs in: cytosol (part of endothelial blood brain barrier) [PMID 23661706]
   part of: protein maturation (part of non-canonical inflammasome complex assembly) [PMID 34671164]
   directly positively regulates (+) step 3 (CASP4 cysteine-type endopeptidase activity) [sequence similarity: PMID 30135078]

3. cysteine-type endopeptidase activity, enabled by CASP4 [direct assay: PMID 26375003]
   input: GSDMD [PMID 26375003]
   occurs in: cytosol (part of endothelial blood brain barrier) [PMID 23661706]
   part of: protein maturation (part of non-canonical inflammasome complex assembly) [PMID 25119034]
   directly positively regulates (+) step 4 (GSDMD phosphatidylinositol-4,5-bisphosphate binding) [direct assay: PMID 26375003]

4. phosphatidylinositol-4,5-bisphosphate binding, enabled by GSDMD [direct assay: PMID 27281216]
   occurs in: plasma membrane (part of endothelial blood brain barrier) [PMID 32109412]
   part of: pyroptotic cell death [PMID 32109412]
   directly positively regulates (+) step 5 (GSDMD wide pore channel activity) [direct assay: PMID 27281216]

5. wide pore channel activity, enabled by GSDMD [direct assay: PMID 33883744]
   occurs in: plasma membrane (part of endothelial blood brain barrier) [PMID 33883744]
   part of: pyroptotic cell death [PMID 38632402]